# dnaD to nth operon

Organism: Bacillus subtilis 168
Source: SubtiWiki

Genes in order:
1. dnaD (BSU_22350): initiation of chromosome replication
2. nth (BSU_22340): endonuclease III
